Candidate Homo sapiens genes, from OCR of the figure and alias matching: SOCS3, JAK2, GRB2, MTOR, STAT3, CCND1

Caption: Schematic representation of the leptin receptor-mediated signal transduction. Leptin binding to the long isoform of the leptin receptor induces receptor-associated phosphorylation and activation of Janus kinase 2 (JAK2). Activated JAK2 subsequently phosphorylates signal transducer and activator of transcription 3 (STAT3), leading to STAT3 dimerization, nuclear translocation, and transcriptional regulation of genes involved in tumor progression, cell survival, proliferation, migration, and invasion. In addition to the canonical JAK2/STAT3 pathway, leptin signaling activates multiple downstream oncogenic and metabolic signaling cascades, including Ras/Raf/ERK1/2, NF-κB, activator protein-1 (AP-1), MAPK, PI3K/AKT/mTOR, GSK3, and AMPK-associated pathways. These pathways contribute to metabolic reprogramming, enhanced cell growth, inflammatory signaling, and cancer progression through the induction of transcription factors such as FOS, JUN, and JUNB. Leptin-mediated signaling also modulates metabolic regulators, including AMPK and acetyl-CoA carboxylase 1 (ACC1), thereby influencing lipid metabolism and cellular energy homeostasis. Suppressor of cytokine signaling 3 (SOCS3) and protein tyrosine phosphatase 1B (PTP1B) serve as negative regulators of leptin signaling by inhibiting JAK2 phosphorylation and attenuating downstream pathway activation
Paper: Leptin Signaling at the Crossroads of Obesity, Immunity, and Cancer: Mechanistic Insights and Therapeutic Implications. Gitima Deka, et al. Biomol Ther (Seoul). 2026 Jul 1;34(4). PMC13324544, F1
Pathway figure: Leptin receptor-mediated signal transduction
